OXT (Homo sapiens): relations recorded in Comparative Toxicogenomics Database
This database curates links between chemicals and genes. Its gene-to-gene pairs are inferred by rule, often only because both genes are linked to the same chemical, so the cited papers may not show a direct effect.

OXT catalyses a step that precedes the step catalysed by ABCB1 [PMID 16554389, 22464980]; AGT [PMID 16554389, 22100847, 28235592]; IFNB1 [PMID 16554389, 23507702]; IGF2 [PMID 16554389, 23507702]; NPPA [PMID 2434734, 2931268, 16554389]; POMC [PMID 1321309, 11082157, 15019247, 16554389, 21466817, 22100847].
OXT changes the state of AR [PMID 11956172, 12676605, 16554389]; CSF2 [PMID 10460758, 16554389]; CXCL8 [PMID 16554389, 29935159]; ESR1 [PMID 12676605, 16554389]; HSD11B2 [PMID 16554389, 22273746]; HSD3B1 [PMID 16554389, 25526675]; IFNG [PMID 15663561, 16554389]; IL10 [PMID 16554389, 29777833]; IL2 [PMID 16554389, 29777833]; IL5 [PMID 15663561, 16554389]; IL6 [PMID 16255036, 16554389]; KLK1 [PMID 7473517, 16554389]; NR3C1 [PMID 11956172, 15362971, 15705660, 15761029, 15883974, 16554389 and 3 more]; SERPINB1 [PMID 16554389, 25447644]; TNF [PMID 16554389, 29777833].
OXT controls production of cortisol [PMID 16554389].
OXT has its expression controlled by BMP6 [PMID 18936084].
OXT is affected by Resveratrol [PMID 23557933]; benzo[a]pyrene [PMID 27901495]; colforsin daropate hydrochloride; estrogen [PMID 16554389]; valproic acid [PMID 29154799].